Dihydroorotase (gene PYRC, UniProt Q5PGW5, HMDBP12457); also called DHOase

Organism: Salmonella enterica subsp. enterica serovar Paratyphi A str. ATCC 9150
EC: 3.5.2.3
Specific function: Catalyzes the reversible cyclization of carbamoyl aspartate to dihydroorotate.
Domains: Amidohydro_1 (PF01979)

Associated metabolites
Carbamoyl

Pathways
Biosynthesis of cofactors (map01240); Pyrimidine metabolism (map00240); UMP biosynthesis via de novo pathway

Gene Ontology
Biological process: 'de novo' UMP biosynthetic process; pyrimidine nucleobase biosynthetic process
Molecular function: zinc ion binding; dihydroorotase activity

References
PMID 15531882